Category: BLOC-1 related complex subunits
Organism: Homo sapiens
Source: HGNC, mainclass

Members (8):
BLOC1S1, BLOC1S2, BORCS5, BORCS6, BORCS7, BORCS8, KXD1, SNAPIN